Saccharomyces cerevisiae S288C: enzymatic reactions outside pathways, EC 6.5

Source: YeastPathways

Reactions:
- a [DNA]-3'-hydroxyl + a 5'-phospho-[DNA] + ATP => a deoxyribonucleic acid + AMP + diphosphate (EC 6.5.1.7, 6.5.1.1, 6.5.1.6; DNA-LIGASE-ATP-RXN)
   enzyme: DNA Ligase, gene not recorded (protein CPX-1665)
   enzyme: Cell Division Cycle, encoded by CDC9 (YDL164C)
- a 5'-half-tRNA molecule with a 2',3'-cyclic phosphate end + a 3'-half-tRNA molecule with a 5'-OH end + 2 ATP + H2O => a 2'-phospho-[ligated tRNA] + AMP + 2 H+ + ADP + diphosphate (EC 6.5.1; RXN-12056)
   enzyme: tRNA ligase, encoded by TRL1 (YJL087C); evidence: experimental, PMID 2207062
